Caption: Posttraumatic stress disorder (PTSD)‐specific alterations in amino acids with respect to their biosynthesis pathway in humans from glucose. (A) Essential amino acids cannot be synthesized and must be obtained from the diet, whereas non‐essential amino acids can be synthesized from glucose as it enters the tricarboxylic cycle. Essential amino acids are shown in grey boxes, and those metabolites synthesized as a by‐product of the gut microbiome are shown in green boxes. Specific amino acids that were increased are shown in red, decreased in blue (women‐specific outlined in pink and men‐specific in blue). (B) Sex‐specific disturbances in sleep measures. Box plots showing sex‐ and/or PTSD‐specific alterations in total sleep time (in minutes) decreased. Two‐way ANOVA: Sex: ns, PTSD: p = 0.004, and Sex X PTSD: ns. Sleep quality worsened, two‐way ANOVA: Sex: ns, PTSD: p < 0.0001, Sex X PTSD: ns and log‐transformed delta power sleep were lower in people with PTSD versus controls, two‐way ANOVA: Sex: p = 0.007, PTSD: p = 0.005, and Sex X PTSD: ns. Greater PTSD symptoms (reflected by the total PCL‐C score) were negatively associated with total sleep time (TST; r = –0.41, p = 0.005 and r = –0.32, p = 0.033, women and men, respectively), and Pittsburgh Sleep Quality Index (PSQI) was positively associated with greater PTSD symptoms (r = 0.84 and 0.74, p < 0.001, women and men, respectively). Delta power was negatively associated with PTSD (r = –0.35, p = 0.02) in men alone. (C) Linear regression showing association of PCL‐C scores with three different measures of sleep. (D) Sex differences in primary metabolites after accounting for sleep measures. ChemRich analysis of primary metabolites in men and women with PTSD compared with controls after adjusting for BMI, age, and one of the three sleep measures shown (TST (min), PSQI, or log‐transformed delta power (ln(μV2)). Blue nodes contain metabolite clusters that are decreased, purple nodes contain metabolites that are both increased or decreased, and red nodes contain metabolites that are increased in PTSD versus control individuals
Paper: Chemical set enrichment analysis: Novel insights into sex‐specific alterations in primary metabolites in posttraumatic stress and disturbed sleep. Aditi Bhargava, et al. Clin Transl Med. 2021 Dec;11(12):e511. PMC8694503, F2
Pathway figure: Chemical set enrichment analysis: Novel insights into sex‐specific alterations in primary metabolites in posttraumatic stress and disturbed sleep
